Organism: Homo sapiens
Location: Membrane; Multi-pass membrane protein
General function: Involved in G-protein coupled receptor activity
Specific function: Gustducin-coupled receptor implicated in the perception of bitter compounds in the oral cavity and the gastrointestinal tract. Signals through PLCB2 and the calcium-regulated cation channel TRPM5
Domains: TAS2R (PF05296)

## Associated metabolites
Calcium

## Gene Ontology
Component: membrane part; intrinsic to membrane; integral to membrane; cell part
Function: molecular transducer activity; signal transducer activity; receptor activity; transmembrane receptor activity; g-protein coupled receptor activity
Process: sensory perception of taste; sensory perception of chemical stimulus; sensory perception; neurological system process; system process; multicellular organismal process; g-protein coupled receptor protein signaling pathway; cell surface receptor linked signaling pathway; signaling pathway; signaling

## References
PMID 15489334, PMID 12690205, PMID 17053785, PMID 12853948, PMID 10761934, PMID 15496549, PMID 10761935, PMID 12139982, PMID 11696554, PMID 12581520

Protein: Taste receptor type 2 member 3 (gene TAS2R3, UniProt Q9NYW6, HMDBP08041, locus 7q31.3-q32); also called T2R3